Encaleret sulfate (USAN)
KEGG drug D10116

[Properties]
- Formula: (C29H33ClFNO4)2. H2SO4. H2O
- Exact mass: 1142.3944
- Mol weight: 1144.15

[Efficacy]
- Osteoporosis agent

[Comment]
- Treatment of osteoporosis

[Cross-references]
- CAS: 1214922-52-7
- PubChem: 135626834
- LigandBox: D10116
